Reaction: Coenzyme A + Naphthyl-2-methyl-succinyl-CoA <-> Succinyl-CoA + 2-Naphthoyl-CoA (SABIO-RK)